A lipid-related gene of Mus musculus (LIPID MAPS Proteome Database).

EC Number: 1.14.13.72
Catalytic Activity: 3-beta-hydroxy-4-beta-methyl-5-alpha-cholest- 7-ene-4-alpha-carbaldehyde + NAD(P)H + O(2) = 3-beta-hydroxy-4- beta-methyl-5-alpha-cholest-7-ene-4-alpha-carboxylate + NAD(P)(+) + H(2)O.
Catalytic Activity: 4,4-dimethyl-5-alpha-cholest-7-en-3-beta-ol + NAD(P)H + O(2) = 4-beta-hydroxymethyl-4-alpha-methyl-5-alpha- cholest-7-en-3-beta-ol + NAD(P)(+) + H(2)O.
Catalytic Activity: 4-beta-hydroxymethyl-4-alpha-methyl-5-alpha- cholest-7-en-3-beta-ol + NAD(P)H + O(2) = 3-beta-hydroxy-4-beta- methyl-5-alpha-cholest-7-ene-4-alpha-carbaldehyde + NAD(P)(+) + 2 H(2)O.
Cofactor: Name=Fe cation; Xref=ChEBI:CHEBI:24875; Evidence={ECO:0000305};
Pathway: Steroid biosynthesis; zymosterol biosynthesis; zymosterol from lanosterol: step 3/6.
Similarity: Belongs to the sterol desaturase family. {ECO:0000305}.
Subcellular Location: Endoplasmic reticulum membrane {ECO:0000305}; Multi-pass membrane protein {ECO:0000305}.
KEGG pathways: Steroid biosynthesis
Reactome pathways: Cholesterol biosynthesis
GO function: C-4 methylsterol oxidase activity (IEA); iron ion binding (IEA)
GO process: fatty acid biosynthetic process (IEA); sterol biosynthetic process (IEA)
GO component: endoplasmic reticulum (IEA); integral component of membrane (IEA)
Domains: Fatty_acid_hydroxylase

This is Msmo1, methylsterol monoxygenase 1 (Mus musculus).